CLTRN: pathway-derived functional interactions
Reactome functional interaction network. Organism: Homo sapiens.

CLTRN acts on [activation] INS, STX1A, VAMP2.